Automatic matches of the figure's words to Homo sapiens gene names (unchecked): CSF2, LAMC2, F3, ADGRL2, CCDC80, DCLK2, ERVW-5

Caption: Synthetic pathway for enantiopure (R)-b or (S)-b.
Paper: Synthesis of a Conformationally Stable Atropisomeric Pair of Biphenyl Scaffold Containing Additional Stereogenic Centers. Chi-Tung Yeung, et al. Molecules. 2019 Feb;24(3):643. PMC6385101, SF2
Pathway figure: Synthetic pathway for enantiopure (R)-b or (S)-b
